MIR516B2 (Homo sapiens): relations recorded in Comparative Toxicogenomics Database

MIR516B2 is affected by benzo[a]pyrene [PMID 27901495].